Relations of Homo sapiens PINK1-AS in Comparative Toxicogenomics Database, through Pathway Commons

PINK1-AS is affected by aristolochic acid A [PMID 33212167]; phenylmercury acetate [PMID 26272509].